A pathway curated in 68 organisms.

Members:
- Ribulose-phosphate 3-epimerase (EC 5.1.3.1), 31 proteins: D-ribulose 5-phosphate = D-xylulose 5-phosphate
- 5-deoxyribose 1-phosphate isomerase (EC 5.3.1.-), 16 proteins: 5-deoxy-alpha-D-ribose 1-phosphate = 5-deoxy-D-ribulose 1-phosphate
- Cytosolic neutral trehalase (EC 3.2.1.28), 9 proteins: alpha,alpha-trehalose + H2O = alpha-D-glucose + beta-D-glucose
- Sucrase-isomaltase, intestinal (EC 3.2.1.48, 3.2.1.10), 6 proteins: D-maltose + H2O = alpha-D-glucose + D-glucose; sucrose + H2O = beta-D-fructose + alpha-D-glucose; Hydrolysis of (1->6)-alpha-D-glucosidic linkages in some oligosaccharides produced from starch and glycogen by alpha-amylase, and in isomaltose.; isomaltose + H2O = alpha-D-glucose + D-glucose
- D-tagatose-1-phosphate kinase (EC 2.7.1.234), 2 proteins: alpha-D-tagatopyranose 1-phosphate + ATP = D-tagatofuranose 1,6-bisphosphate + ADP + H(+)
- 5-deoxy-D-ribulose 1-phosphate aldolase (EC 4.1.2.-), 1 protein: 5-deoxy-D-ribulose 1-phosphate = dihydroxyacetone phosphate + acetaldehyde
- 5-deoxyribose 1-phosphate isomerase (EC 5.3.1.-, 5.3.1.23), 1 protein: 5-deoxy-alpha-D-ribose 1-phosphate = 5-deoxy-D-ribulose 1-phosphate; 5-(methylsulfanyl)-alpha-D-ribose 1-phosphate = 5-(methylsulfanyl)-D-ribulose 1-phosphate
- 5-deoxyribose kinase (EC 2.7.1.-, 2.7.1.100), 1 protein: 5-deoxy-D-ribose + ATP = 5-deoxy-alpha-D-ribose 1-phosphate + ADP + H(+); 5-(methylsulfanyl)-D-ribose + ATP = 5-(methylsulfanyl)-alpha-D-ribose 1-phosphate + ADP + H(+)
- Maltase-glucoamylase (EC 3.2.1.20), 1 protein: Hydrolysis of terminal, non-reducing (1->4)-linked alpha-D-glucose residues with release of alpha-D-glucose.; D-maltoheptaose + H2O = D-maltohexaose + alpha-D-glucose; D-maltohexaose + H2O = D-maltopentaose + alpha-D-glucose; D-maltopentaose + H2O = D-maltotetraose + alpha-D-glucose; D-maltotetraose + H2O = D-maltotriose + alpha-D-glucose; D-maltotriose + H2O = D-maltose + alpha-D-glucose; D-maltose + H2O = alpha-D-glucose + D-glucose; nigerose + H2O = alpha-D-glucose + D-glucose; kojibiose + H2O = alpha-D-glucose + D-glucose; isomaltose + H2O = alpha-D-glucose + D-glucose; 6-O-alpha-D-glucopyranosyl-D-fructose + H2O = alpha-D-glucose + D-fructose
- Ribulose-phosphate 3-epimerase-like protein 1 (EC 5.1.3.1), 1 protein: D-ribulose 5-phosphate = D-xylulose 5-phosphate
- Solute carrier family 2, facilitated glucose transporter member 1, 1 protein: D-glucose(out) = D-glucose(in)
- 2-dehydro-3-deoxy-D-arabinonate/2-dehydro-3-deoxy-L-fuconate 4-dehydrogenase (EC 1.1.1.434), 1 protein: 2-dehydro-3-deoxy-D-arabinonate + NAD(+) = 5-hydroxy-2,4-dioxopentanoate + NADH + H(+); 2-dehydro-3-deoxy-L-fuconate + NAD(+) = 2,4-didehydro-3-deoxy-L-rhamnonate + NADH + H(+)
- L-xylo-3-hexulose reductase (EC 1.1.1.-), 1 protein: D-sorbitol + NADP(+) = L-xylo-3-hexulose + NADPH + H(+)
- Ribulose-phosphate 3-epimerase 1 (EC 5.1.3.1), 1 protein: D-ribulose 5-phosphate = D-xylulose 5-phosphate
- Ribulose-phosphate 3-epimerase 2 (EC 5.1.3.1), 1 protein: D-ribulose 5-phosphate = D-xylulose 5-phosphate
- Probable epimerase SgcE (EC 5.1.3.-), 1 protein
- 6-deoxy-6-sulfo-D-galactonolactonase (EC 3.1.1.125), 1 protein: 6-deoxy-6-sulfo-D-galactono-1,5-lactone + H2O = 6-deoxy-6-sulfo-D-galactonate + H(+)
- 2-dehydro-3,6-dideoxy-6-sulfo-D-galactonate aldolase (EC 4.1.2.67), 1 protein: 2-dehydro-3,6-dideoxy-6-sulfo-D-galactonate = (2S)-3-sulfolactaldehyde + pyruvate
- 6-deoxy-6-sulfo-D-galactonate dehydratase (EC 4.2.1.185), 1 protein: 6-deoxy-6-sulfo-D-galactonate = 2-dehydro-3,6-dideoxy-6-sulfo-D-galactonate + H2O
- Sulfofucose 1-dehydrogenase (EC 1.1.1.444), 1 protein: 6-sulfo-D-fucose + NAD(+) = 6-deoxy-6-sulfo-D-galactono-1,5-lactone + NADH + H(+)
- Pentonolactonase XacC (EC 3.1.1.15, 3.1.1.68), 1 protein: L-arabinono-1,4-lactone + H2O = L-arabinonate + H(+); D-xylono-1,4-lactone + H2O = D-xylonate + H(+)

Pathway: Carbohydrate degradation.
